Organism: Shewanella denitrificans OS217
Source: RegPrecise 3
Regulator type: Transcription factor
Regulation mode: activator (repressor)
Size: 2 genes in 2 operons
Method: comparative genomics reconstruction; positions are relative to the first gene's start codon

Regulated operons:
Operon prdP
  Site: ATTGTATACAAT at -50 (score 5.3)
  prdP (Sden_0888): Proline dipeptidase
Operon putA
  Site: ATTGTATACAAA at -119 (score 5.4)
  putA (Sden_0689): Proline dehydrogenase (EC 1.5.99.8) (Proline oxidase) / Delta-1-pyrroline-5-carboxylate dehydrogenase (EC 1.5.1.12)

Regulon: HypR regulon
Biological process: Proline and 4-hydrohyproline utilization
Effector: Proline; 4-hydroxyproline
Regulator family: GntR/Others
Regulator locus tag: Sden_1382
Regulog: HypR - Shewanellaceae
